Pathway figure: Bioelectric mechanisms in regeneration: unique aspects and future perspectives
Paper: Bioelectric mechanisms in regeneration: unique aspects and future perspectives. Michael Levin. Semin Cell Dev Biol. 2009 Jul;20(5):543-556. PMC2706303, Figure 2
Text mining of the figure suggests these Homo sapiens genes: CAT, PTEN, SOX10

Caption: (A) Expression of ion channels or pumps, gap junctional connections, or epithelial damage all give rise to bioelectric signals. (B) These signals manifest as changes in transmembrane potential, pH gradients, specific ion flows, or electric fields. In the first two rows, pink shading indicates non-cell-autonomous signals while purple indicates cell-autonomous cues. Some nodes are both. (C) These processes are transduced via a variety of proximal epigenetic mechanisms including voltage-sensing domains on proteins, electro-osmosis, gating of morphogen transporters, and movement of specific ions like calcium. Green indicates a true electrical effect, while yellow indicates a biochemical effect due to ion identity. (D) These processes feed into several known genetic signaling pathways, including NF-kB, Notch, PTEN, Slug/Sox10, and Integrins. (E) Downstream of these signaling molecules are changes in cell cycle, apoptosis, position, orientation, and differentiation. (F) The ultimate result of orchestrated changes in cell behavior are morphogenetic processes including patterning of blastemas and embryonic fields, polarity decisions on several scales, and polling of remote tissues that enable wounds to decide what already exists and what must be recreated. The arrows indicate sample cases where the whole pathway has been traced for bioelectrical control of patterning.
